# Hennekam lymphangiectasia lymphedema syndrome
Organism: Homo sapiens
Source: DisGeNet, disease

Members (3):
1. ADAMTS3, CCBE1, FAT4